Organism: Mus musculus
Source: CORUM
Cell line: nervous tissue
Purification: anti tag coimmunoprecipitation
Reference: PMID 14500836

Subunits (4):
- Kat2b (K(lysine) acetyltransferase 2B): Histone acetyltransferase KAT2B
- Smad1 (SMAD family member 1): Mothers against decapentaplegic homolog 1
- Notch1 (notch 1): Neurogenic locus notch homolog protein 1
- Ep300 (E1A binding protein p300): Histone acetyltransferase p300

Complex: Smad1-Notch1-p300-Pcaf complex
Interaction of SMAD1 and Notch1 was enhanced in the presence of p300 and PCAF.
Functions: positive regulation of transcription, DNA-templated; protein deacetylation; DNA binding; regulation of sequence-specific DNA binding transcription factor activity; Notch signaling pathway; nucleus
